23S rRNA pseudouridine2605 synthase
EC 5.4.99.22
Class: Isomerases > Intramolecular transferases > Transferring other groups
Systematic name: 23S rRNA-uridine2605 uracil mutase
Also called: RluB; YciL

Reaction:
23S rRNA uridine2605 = 23S rRNA pseudouridine2605

Substrates:
23S rRNA uridine2605

Products:
23S rRNA pseudouridine2605

Comment:
Pseudouridine synthase RluB converts uridine2605 of 23S rRNA to pseudouridine.

Orthologs:
23S rRNA pseudouridine2605 synthase (rluB, K06178): E. coli rluB

History:
EC 5.4.99.22 created 2011

References:
Del Campo M et al. Identification and site of action of the remaining four putative pseudouridine synthases in Escherichia coli. RNA 7:1603-15 (2001) PMID:11720289
Jiang M et al. Identification of novel Escherichia coli ribosome-associated proteins using isobaric tags and multidimensional protein identification techniques. J Bacteriol 189:3434-44 (2007) PMID:17337586
